Endothelin-1 (gene EDN1, UniProt P05305, HMDBP02088, locus 6p24.1); also called Big endothelin-1, ET-1, Endothelin-1, PPET1, Preproendothelin-1

Organism: Homo sapiens
Type: enzyme
Location: Secreted
General function: Involved in endothelin A receptor binding
Specific function: Endothelins are endothelium-derived vasoconstrictor peptides
Domains: Endothelin (PF00322)

Associated metabolites:
Nitric oxide

Gene Ontology:
Component: extracellular region
Process: regulation of multicellular organismal process; regulation of system process; regulation of vasoconstriction; regulation of biological process; biological regulation

References:
PMID 14574404, PMID 15489334, PMID 10391210, PMID 3282927, PMID 2670930, PMID 2659594, PMID 8450044, PMID 2649896, PMID 1864385, PMID 9284755, PMID 1515112, PMID 7664037, PMID 1859417, PMID 1736987, PMID 1422154, PMID 7773179, PMID 10231710, PMID 10334806